Pathway figure: Targeted therapeutics and novel signaling pathways in non-alcohol-associated fatty liver/steatohepatitis (NAFL/NASH)
Paper: Targeted therapeutics and novel signaling pathways in non-alcohol-associated fatty liver/steatohepatitis (NAFL/NASH). Xiaohan Xu, et al. Signal Transduct Target Ther. 2022;7:287. PMC9376100, F6
Possible Homo sapiens genes, matched automatically to the figure's text: CCR2, CCR5, IL11RA, STAT3, OSM, SMAD3, SMAD2, SMAD4, RHO, MTOR, CTNNB1
Possible Mus musculus genes, matched automatically to the figure's text: Ccr2, Ccr5, Stat3, Osm, Smad3, Smad2, Smad4, Rho, Mtor, Ctnnb1

Caption: Drugs targeting the fibrosis process in NASH. Chronic hepatocyte injury induces the activation of hepatic stellate cells (HSCs) and the recruits of immune cells, which result in the deposition and cross-linking of collagens in the extracellular matrix and eventually progress to fibrosis. TGFβ/SMAD signaling, a key pathway in the development of liver fibrosis and inflammation, activates Smad pathway and no-Smad pathway. Activation of TGF-β signaling with OSM exposure drives a cooperative STAT3/SMAD3 gene transcriptional program. OSMR/JAK-mediated STAT3 signaling promotes liver fibrosis and HSCs activation by phosphorylation of SMAD3, resulting in transcriptional activation of select STAT3/SMAD3 targets. Antagonists are indicated with a red inhibitor. Drugs at different clinical stages are as indicated. Drugs at different clinical stages are indicated in different colors. Created with BioRender. Ncst ASO nicastrin antisense oligonucleotide, CCR2/5 C-C chemokine receptor 2/5, MoMF monocyte-derived macrophages, TGF-β transforming growth factor-β, LOXL2 lysyl oxidase-like 2, HSC hepatic stellate cell, OSM oncostatin M, IL-11 interleukin-11, IL-11R IL-11 receptor, GP130 glycoprotein 130, JNK c-Jun N-terminal kinase, STAT3 signal transducer and activator of transcription 3, hsp47 Heat shock protein-47
